A drug

Properties:
Component: Rhubarb, Glycyrrhiza

Efficacy:
Laxative

Name of this drug: Daiokanzoto extract (JP18)
KEGG drug D06757
Also called: Daiokanzoto

Classification:
Therapeutic category of drugs in Japan > 5  Crude drugs and Chinese medicine formulations > 52  Traditional Chinese medicines > 520  Traditional Chinese medicines > 5200  Traditional Chinese medicines
Classification of Japanese OTC drugs > Kampo preparations > 78 Kampo formulas (210 formulas)
Risk category of Japanese OTC drugs > Second-class OTC drugs > TCM formulas > Daiokanzoto extract
Traditional Chinese Medicine in Japan > Formulas > Purgative formulas > Purgative formulas
Drugs listed in the Japanese Pharmacopoeia > Crude drugs

Comment:
Therapeutic category: 5200
Product: D06757<JP>

Cross-references:
PubChem: 47208408
